# ATP + Pyridinium-3-carboxy-5-thiocarboxylic acid mononucleotide <=> Diphosphate + 1-(5-O-Phospho-beta-D-ribofuranosyl)-5-(sulfanylcarbonyl)pyridin-1-ium-3-carbonyl adenylate
KEGG reaction R12063

Equation:
ATP + Pyridinium-3-carboxy-5-thiocarboxylic acid mononucleotide <=> Diphosphate + 1-(5-O-Phospho-beta-D-ribofuranosyl)-5-(sulfanylcarbonyl)pyridin-1-ium-3-carbonyl adenylate

Compounds:
* ATP (C00002, C10H16N5O13P3)
* Diphosphate (C00013, H4P2O7)
* Pyridinium-3-carboxy-5-thiocarboxylic acid mononucleotide (C21878, C12H15NO10PS)
* 1-(5-O-Phospho-beta-D-ribofuranosyl)-5-(sulfanylcarbonyl)pyridin-1-ium-3-carbonyl adenylate (C21879, C22H27N6O16P2S)

Substrate-product pairs:
* Pyridinium-3-carboxy-5-thiocarboxylic acid mononucleotide / 1-(5-O-Phospho-beta-D-ribofuranosyl)-5-(sulfanylcarbonyl)pyridin-1-ium-3-carbonyl adenylate (RC00043)

Enzymes:
* intrinsic cysteine-dependent pyridinium-3,5-bisthiocarboxylic acid mononucleotide synthase (EC 4.4.1.37)
* extrinsic cysteine-dependent pyridinium-3,5-bisthiocarboxylic acid mononucleotide synthase (EC 4.4.1.45)

Orthologs:
* cysteine-dependent pyridinium-3,5-bisthiocarboxylic acid mononucleotide synthase (larE, K06864)

Comment:
* the first step of three-step reaction (see R12066, R12053+R12064+R12065)
* the first step of two-step reaction (see R13532, R12063+R13533)
